The Arabidopsis thaliana Mediator subunit MED8 regulates plant immunity to Botrytis Cinerea through interacting with the basic helix-loop-helix (bHLH) transcription factor FAMA
The Arabidopsis thaliana Mediator subunit MED8 regulates plant immunity to Botrytis Cinerea through interacting with the basic helix-loop-helix (bHLH) transcription factor FAMA. Xiaohui Li, et al. PLoS One. 2018;13(3):e0193458. PMC5841781, F9

Once pathogen signals are perceived by plant cells, FAMA will recruit MED8 to the G-box region in the promoter of FAMA targets. MED8 then recruits pol II to the promoter of FAMA target and activates downstream defensin genes. This signaling pathway is independent of the MYC2-MED25 signaling pathway in pathogen resistance.
